Possible Homo sapiens genes, matched automatically to the figure's text: TNFAIP3, TNF, TNFSF12, BIRC2, NFKB1

Caption: Roles of TNFα, TWEAK, cIAP1/2, and A20, in myogenesis in the regulation of switching from canonical to non-canonical NF-κB signaling. The transition from myoblast to myotube has been known for several years to involve a switch from canonical to non-canonical NF-κB signaling. More recently, several of the key players and the mechanisms of action for this switch have been identified. The promotion of TNFα-mediated canonical NF-κB signaling involves the positive regulation by the E3 ubiquitin ligase cIAP1/2 and the negative regulation by the deubiquitinase A20. The non-canonical pathway is oppositely controlled: it is negatively regulated by cIAP1/2 and positively regulated by A20. Interestingly, the cytokine TWEAK (a pathological factor in muscle atrophy) has been recently shown to stimulate non-canonical NF-κB signaling by removing the negative regulation of cIAP1/2 on that NF-κB pathway. Physiological levels of TWEAK, in fact, promote myogenesis through the enhancement of myoblast fusion amongst other things. The non-canonical NF-κB pathway has been shown previously to regulate mitochondrial biogenesis and to promote myotube maintenance, and recently shown to do so through the NF-κB-mediated induction of the mitochondrial regulator PPAR-γ co-activator 1β (PGC-1β). Figure adapted from Ref. ().
Paper: Role of the TWEAK-Fn14-cIAP1-NF-κB Signaling Axis in the Regulation of Myogenesis and Muscle Homeostasis. Emeka K. Enwere, et al. Front Immunol. 2014;5:34. PMC3913901, F4
Pathway figure: Roles of TNFA, TWEAK, cIAP1/2, and A20, in myogenesis in the regulation of switching from canonical to non-canonical NFKB signaling
